Organism: Phytophthora infestans (Potato late blight agent) (Botrytis infestans)

Sub-pathway: pyruvate from D-glyceraldehyde 3-phosphate
Step 1 of 5: Glyceraldehyde-3-phosphate dehydrogenase, gene GPDA, UniProt P26988, EC 1.2.1.12
  D-glyceraldehyde 3-phosphate + phosphate + NAD(+) = (2R)-3-phospho-glyceroyl phosphate + NADH + H(+) [RHEA:10300]
  Location: Cytoplasm

Pathway: glycolysis (carbohydrate degradation) in Phytophthora infestans (Potato late blight agent) (Botrytis infestans).
